A KEGG ortholog group

[Reactions catalysed]
* Penicillin + H2O <=> Penicilloic acid (R06363)

[Pathways]
* Penicillin and cephalosporin biosynthesis (map00311)
* Biosynthesis of secondary metabolites (map01110)
* beta-Lactam resistance (map01501)

[Modules]
* beta-Lactam resistance, Bla system (M00627)

[Functional classification]
* KEGG Orthology (KO) > Brite Hierarchies > Protein families: signaling and cellular processes > Antimicrobial resistance genes
* Enzymes > 3. Hydrolases > 3.5  Acting on carbon-nitrogen bonds, other than peptide bonds > 3.5.2  In cyclic amides > 3.5.2.6  beta-lactamase
* Antimicrobial resistance genes > Gene sets > beta-Lactam resistance modules > beta-Lactam resistance, Bla system

This ortholog is beta-lactamase class A.
KEGG ortholog K17836
Symbol: penP
EC: 3.5.2.6

[Genes in model organisms]
* Bacillus subtilis subsp. subtilis 168: penP
* Mycobacterium tuberculosis H37Rv: blaC
* Synechocystis sp. PCC 6803: slr0121

[Cross-references]
* COG: COG2367
* GO: 0008800

[References]
* Bush K. Proliferation and significance of clinically relevant beta-lactamases. Ann N Y Acad Sci 1277:84-90 (2013) doi:10.1111/nyas.12023
* Babic M et al. What's new in antibiotic resistance? Focus on beta-lactamases. Drug Resist Updat 9:142-56 (2006) doi:10.1016/j.drup.2006.05.005
* Walther-Rasmussen J and Hoiby N. Class A carbapenemases. J Antimicrob Chemother 60:470-82 (2007) doi:10.1093/jac/dkm226
